tyrosine degradation I

Organism: Oryza sativa
Source: Plant Reactome R-OSA-1119506

Part of: Amino acid catabolism

Data source: RiceCyc

Steps, following the curated links (steps without a link are placed after those that make their inputs):

1. Tyrosine aminotransferase
Inputs: L-Tyr + 2OG
Outputs: L-Glu + HPP
Location: cytosol
Catalysed by: aminotransferase / tyrosine aminotransferase, L-tyrosine:2-oxoglutarate transaminase activity (EC 2.6.1.5)
Where:
  L-Tyr = L-tyrosine zwitterion
  2OG = 2-oxoglutarate(2-)
  L-Glu = L-glutamate(1-)
  HPP = 3-(4-hydroxyphenyl)pyruvate
  aminotransferase / tyrosine aminotransferase = any of aminotransferase / tyrosine transaminase (LOC4329098), aminotransferase / tyrosine transaminase (Os02g0302700), aminotransferase / tyrosine transaminase (Os11g0552000), aminotransferase / tyrosine transaminase (OsNAAT4), aminotransferase / tyrosine transaminase (Os11g0644800)
Followed by: step 2, step 7

2. Conversion of HPP to HGTA
P-hydroxyphenylpyruvate is converted into homogentisate by enzymatic activity of 4-hydroxyphenylpyruvate dioxygenase.
Inputs: HPP + O2
Outputs: CO2 + HGTA
Location: cytosol
Catalysed by: 4-hydroxylphenyl pyruvate dehydrogenase/glyoxalase family protein (Os02g0168100), 4-hydroxyphenylpyruvate dioxygenase activity (EC 1.13.11.27)
Where:
  HGTA = homogentisate
Followed by: step 3
Leads on, in another pathway, to: Conversion of HGTA to MPBQ (in Vitamin E biosynthesis)

3. Homogentisate 1,2-dioxygenase
Inputs: O2 + HGTA
Outputs: 4MAA
Location: cytosol
Catalysed by: homogentisate 1,2-dioxygenase (HGO), homogentisate 1,2-dioxygenase activity (EC 1.13.11.5)
Where:
  4MAA = 4-maleylacetoacetate
Followed by: step 4

4. Maleylacetoacetate isomerase
Inputs: 4MAA
Outputs: 4FAA
Location: cytosol
Catalysed by: maleylacetoacetate isomerase, maleylacetoacetate isomerase activity (EC 5.2.1.2)
Where:
  4FAA = 4-fumarylacetoacetate(2-)
  maleylacetoacetate isomerase = any of glutathione S-transferase / maleylacetoacetate isomerase (LOC4351775), glutathione S-transferase / maleylacetoacetate isomerase (LOC4351776), glutathione S-transferase / maleylacetoacetate isomerase (Os11g0245100), glutathione S-transferase/ maleylacetoacetate isomerase (Os02g0564000)
Followed by: step 5

5. Fumarylacetoacetase
Inputs: H2O + 4FAA
Outputs: fumarate + ACA
Location: mitochondrion
Catalysed by: fumarylacetoacetase, fumarylacetoacetase activity (EC 3.7.1.2)
Where:
  fumarate = fumaric acid
  ACA = acetoacetic acid
  fumarylacetoacetase = any of fumarylacetoacetase (FAHD2), fumarylacetoacetate hydrolase (Os03g0421700), fumarylacetoacetase (FAH)

6. Translocation
Inputs: 4FAA [cytosol]
Outputs: 4FAA [mitochondrion]

7. 4-hydroxyphenylpyruvate dioxygenase
P-hydroxyphenylpyruvate is converted into homogentisate by enzymatic activity of 4-hydroxyphenylpyruvate dioxygenase.
Inputs: p-hydroxyphenylpyruvate [plastid] + O2 [plastid stroma]
Outputs: CO2 [plastid stroma] + HGTA [plastid stroma]
Where:
  p-hydroxyphenylpyruvate = 4-hydroxyphenylpyruvic acid

8. translocation
Inputs: HGTA [plastid stroma]
Outputs: HGTA [cytosol]

9. Tyrosine aminotransferase
Inputs: L-Tyr [plastid] + 2OG [plastid stroma]
Outputs: L-Glu [plastid stroma] + p-hydroxyphenylpyruvate [plastid]
Catalysed by: aminotransferase / tyrosine aminotransferase [plastid], L-tyrosine:2-oxoglutarate transaminase activity (EC 2.6.1.5)

Participating genes (16): FAH, FAHD2, HGO, LOC4329098, LOC4351775, LOC4351776, Os01g0871300, Os02g0168100, Os02g0302700, Os02g0564000, Os03g0421700, Os06g0345200, Os11g0245100, Os11g0552000, Os11g0644800, OsNAAT4